Integration of Transcriptome, Proteome and Metabolism Data Reveals the Alkaloids Biosynthesis in Macleaya cordata and Macleaya microcarpa
Integration of Transcriptome, Proteome and Metabolism Data Reveals the Alkaloids Biosynthesis in Macleaya cordata and Macleaya microcarpa . Jianguo Zeng, et al. PLoS One. 2013;8(1):e53409. PMC3541140, F1

The biosynthesis of BIAs starts with the condensation of two tyrosine derivatives, followed by serial reactions to form (S)-reticuline. Abbreviations: TYDC, tyrosine/dopa decarboxylase; NCS, norcoclaurine synthase; 6OMT, (S)-norcoclaurine 6-O-methyltransferase;CNMT, (S)-coclaurine N-methyltransferase; NMCH, (S)-N-methylcoclaurine 3′-hydroxylase; 4′OMT, (S)-3′-hdroxy-Nmethylcoclaurine 4′-O-methyltransferase; BBE, berberine bridge enzyme; CFS, cheilanthifoline synthase; STS, stylopine synthase; SMT, (S)-scoulerine 9-O-methyltransferase; TDC, (S)-tetrahydroberberine synthase;TNMT, tetrahydroprotoberberine N-methyltransferase; MSH, methylstylopine hydroxylase; P6H, protopine 6-hydroxylase; DBOX, dihydrobenzophenanthridine oxidase.
